perfluorooctanoic acid
Caenorhabditis elegans, Comparative Toxicogenomics Database, MeSH C023036

Perfluorooctanoic acid results in decreased expression of mRNA:
- fer-1, puf-8, spe-10, spe-15, swm-1, try-5 (PMID 32839910)

Perfluorooctanoic acid results in increased expression of mRNA:
- spe-17, spe-4, spe-6, wee-1.3 (PMID 32839910)

Effects on cell and tissue processes:
- perfluorooctanoic acid affects mitotic cell cycle, in Germ Cells (PMID 32839910)
- perfluorooctanoic acid affects regulation of brood size (PMID 32839910)
- perfluorooctanoic acid results in decreased spermatid development, in Germ Cells (PMID 32839910)
